Carnitine O-acetyltransferase, mitochondrial (CAT2, YML042W, UniProt P32796); also called Carnitine acetylase

Organism: Saccharomyces cerevisiae S288C
EC: 2.3.1.7
Location: Peroxisome. Mitochondrion inner membrane; Peripheral membrane protein; Matrix side
General function: Involved in acyltransferase activity
Specific function: Carnitine acetylase is specific for short chain fatty acids. Carnitine acetylase seems to affect the flux through the pyruvate dehydrogenase complex. It may be involved as well in the transport of acetyl-CoA into mitochondria

Reactions
Palmityl-CoA + (R)-Carnitine <=> Hexadecanoylcarnitine + Coenzyme A
(R)-Carnitine + Acetyl-CoA <=> O-acetylcarnitinium + Coenzyme A

Pathways
Fatty acid metabolism (PW002460); Fatty acid metabolism (ec00071)

Metabolites
Coenzyme A; L-Carnitine; Palmityl-CoA; Acetyl-CoA; L-Acetylcarnitine; S-Adenosyl-L-methionine; (R)-Carnitine; O-acetylcarnitinium; Hexadecanoylcarnitine

Gene Ontology
Function: catalytic activity; transferase activity; transferase activity, transferring acyl groups; transferase activity, transferring acyl groups other than amino-acyl groups; acyltransferase activity

References
PMID 8420957, PMID 9169872, PMID 7628448, PMID 14562106